EMSY: pathway-derived functional interactions
Reactome functional interaction network. Organism: Homo sapiens.

- EMSY is acted on by [expression control] CEBPB, EP300, SIX5.